SynGO synapse annotation of Efnb3
GO-CAM causal activity model. Organism: Rattus norvegicus.
Rationale: Fig 1A STED imaging of DIV21 rat cortical neurons shows apposed localization of PSD95 and ephrinB3 (extracellular antigen) immunostaining inside spine heads. - Postsynaptic membrane localization is supported by the PPI of the protein with PSD-95 (the marker protein of the postsynaptic density) in P21 synaptoneurosomes (Fig. 1G, J) and direct PPI of the protein with PSD95 in HEK293T lysates expressing both proteins (Fig 2B). This is important because ephrin B3 is known to localize to (certain) presynapses. - Based on the known transmembrane topology of the protein, the "integral component of ... membrane" term was chosen.. Experimental description: Dissociated cortical neurons were prepared from embryonic day 17-18 (E17-18) rat cerebral cortex as described previously

Annotated activities:
1. activity of Efnb3 [PMID 26479588]
   occurs in: postsynaptic density membrane (part of glutamatergic synapse (part of neocortex)) [PMID 26479588]

Gene products: Efnb3